Reaction: O2 + 2-Oxoglutarate + Penicillin G <-> H2O + CO2 + Succinate + Phenylacetyl-7-aminodeacetoxy cephalosporanic acid (SABIO-RK)

Cephalosporium acremonium: deacetoxycephalosporin-C synthase (EC 1.14.20.1), CEFEF (P11935). Source: Controlling the substrate selectivity of deacetoxycephalosporin/deacetylcephalosporin C synthase (PMID 14734549).
  - 2-Oxoglutarate + Penicillin G + O2 => CO2 + Phenylacetyl-7-aminodeacetoxy cephalosporanic acid + H2O + Succinate; recombinant; 30 °C; concentration(Penicillin G) 0.01 M, kcat 0.073 ± 0.004 s^-1, concentration(2-Oxoglutarate) 0.0001 M, Km(Penicillin G) 0.00604 ± 0.00097 M, kcat/Km(Penicillin G) 1.2e+04 M^-1 s^-1
  - 2-Oxoglutarate + Penicillin G + O2 => Phenylacetyl-7-aminodeacetoxy cephalosporanic acid + Succinate + H2O + CO2
  - Penicillin G + O2 + 2-Oxoglutarate => H2O + Succinate + Phenylacetyl-7-aminodeacetoxy cephalosporanic acid + CO2
  - Penicillin G + 2-Oxoglutarate + O2 => H2O + Phenylacetyl-7-aminodeacetoxy cephalosporanic acid + CO2 + Succinate
  - 2-Oxoglutarate + Penicillin G + O2 => CO2 + Succinate + Phenylacetyl-7-aminodeacetoxy cephalosporanic acid + H2O
Streptomyces clavuligerus: deacetoxycephalosporin-C synthase (EC 1.14.20.1).
  - 2-Oxoglutarate + O2 + Penicillin G => H2O + Phenylacetyl-7-aminodeacetoxy cephalosporanic acid + Succinate + CO2; rate law Michaelis-Menten; recombinant; pH 7.5, 30 °C; concentration(unknown compound) 8e-06 M, Km(Penicillin G) 0.00089 ± 2e-05 M, kcat 0.079 ± 0.001 s^-1, kcat/Km(Penicillin G) 88.8 M^-1 s^-1, concentration(Penicillin G) 0.002 to 0.03 M, concentration(2-Oxoglutarate) 0.0001 M
Streptomyces clavuligerus: deacetoxycephalosporin-C synthase (EC 1.14.20.1), cefE (P18548). Source: Studies on the active site of deacetoxycephalosporin C synthase (PMID 10222202).
  - Penicillin G + 2-Oxoglutarate + O2 => H2O + CO2 + Succinate + Phenylacetyl-7-aminodeacetoxy cephalosporanic acid; recombinant; pH 7.5, 22 °C; concentration(unknown compound) 0.094 mg/ml, Km(Penicillin G) 0.00203 ± 0.00012 M, concentration(Penicillin G) 0 to 0.01 M, concentration(2-Oxoglutarate) 0.01 M, Vmax 1.8e-06 ± 8.667e-08 mol s^-1 g^-1, kcat 0.062 ± 0.003 s^-1
Streptomyces clavuligerus: deacetoxycephalosporin-C synthase (EC 1.14.20.1), cefE (P18548). Source: The Kinetic Properties of Various R258 Mutants of Deacetoxycephalosporin C Synthase (PMID 12631288).
  - 2-Oxoglutarate + O2 + Penicillin G => Phenylacetyl-7-aminodeacetoxy cephalosporanic acid + H2O + Succinate + CO2; recombinant; pH 7.5, 22 °C; kcat/Km(Penicillin G) 19 M^-1 s^-1, concentration(2-Oxoglutarate) 0.002 M, Km(Penicillin G) 0.0011 ± 0.00021 M, concentration(unknown compound) 0.094 mg/ml, concentration(Penicillin G) 0 to 0.01 M, kcat 0.021 ± 0.002 s^-1
  - O2 + 2-Oxoglutarate + Penicillin G => Succinate + H2O + CO2 + Phenylacetyl-7-aminodeacetoxy cephalosporanic acid
Streptomyces clavuligerus: deacetoxycephalosporin-C synthase (EC 1.14.20.1), cefE (P18548). Source: Conformational flexibility of the C terminus with implications for substrate binding and catalysis revealed in a new crystal form of deacetoxycephalosporin C synthase (PMID 15381427).
  - O2 + 2-Oxoglutarate + Penicillin G => Phenylacetyl-7-aminodeacetoxy cephalosporanic acid + CO2 + H2O + Succinate; rate law Michaelis-Menten; recombinant; pH 7.5, 30 °C; kcat 0.056 ± 0.008 s^-1, concentration(2-Oxoglutarate) 0.0001 M, concentration(Penicillin G) 0.002 to 0.03 M, kcat/Km(Penicillin G) 2.7 M^-1 s^-1, Km(Penicillin G) 0.0206 ± 0.0045 M, concentration(unknown compound) 8e-06 M